Regulon: T-box(Asp) regulon
Species: Clostridium cellulolyticum H10
Database: RegPrecise 3
Biological process: Amino acid metabolism
Effector: Asp-tRNA
Regulator family: RF00230
Regulog: T-box(Asp) - Clostridiaceae
Regulator type: RNA regulatory element
Size: 2 genes in 1 operons
Method: comparative genomics reconstruction; positions are relative to the first gene's start codon

Regulated operons:
- hisS-aspS. Element: GGAAGTAGCCTTAAA... at -346 (score 78.7). Genes: hisS (Ccel_1947): Histidyl-tRNA synthetase (EC 6.1.1.21); aspS (Ccel_1946): Aspartyl-tRNA synthetase (EC 6.1.1.12).
